Succinate dehydrogenase inactivation leads to cancer by promoting EMT
Adverse outcome pathway 474, AOP-Wiki. Short name: SDH inactivation, DNA methyltransferase inhibition, EMT and cancer
OECD status: Under Development

Abstract:
Succinate dehydrogenase (SDH) is a key enzymatic complex involved in two interconnected metabolic processes for energy production: the transfer of electrons in the mitochondrial respiratory chain and the oxidation of succinate to fumarate in the Krebs cycle. In humans, inherited SDH deficiencies may cause major pathologies including cancers. The cellular and molecular mechanisms related to genetic SDH inactivation have been well described in neuroendocrine tumors, in which it induces an oxidative stress, a pseudohypoxic phenotype, a metabolic, epigenetic and transcriptomic remodeling, and alterations in the migration and invasion capacities of cancer cells, in connection with the accumulation of succinate, an oncometabolite, substrate of the SDH. SDH complex is the molecular target of Succinate Dehydrogenase Inhibitors (SDHi), a family of pesticides widely used to limit the proliferation of pathogenic fungi. This AOP aims to describe the relationship between SDH inactivation and cancer development (PMID: 37778286).

Events in order:
1. Molecular initiating event: Succinate dehydrogenase, inhibited [molecular level]
2. Key event: Succinate Accumulation [cellular level]
3. Key event: Increase, DNA methyltransferase inhibition [molecular level]
4. Key event: Epithelial Mesenchymal Transition [cellular level]
5. Adverse outcome: Increase, Cancer [tissue level]

Causal links:
- Succinate dehydrogenase, inhibited leads to Succinate Accumulation (adjacent, evidence high, quantitative understanding high)
- Succinate Accumulation leads to Increase, DNA methyltransferase inhibition (adjacent, evidence high, quantitative understanding high)
- Increase, DNA methyltransferase inhibition leads to Epithelial Mesenchymal Transition (adjacent, evidence moderate, quantitative understanding moderate)
- Epithelial Mesenchymal Transition leads to Increase, Cancer (adjacent, evidence high, quantitative understanding high)

Prototypical stressors: Boscalid (CAS 188425-85-6); Bixafen (CAS 581809-46-3); Sedaxane (CAS 874967-67-6)

Taxa (evidence): human and other cells in culture (high)
Life stages: Adult (high)
Sex: Unspecific (moderate)

Background:
Succinate dehydrogenase (SDH) is a key enzyme of mitochondria, organelles that play a crucial role in the production of energy, the metabolic and calcium homeostasis, the control of apoptosis, and the production of reactive oxygen species. SDH is involved in two interconnected metabolic processes for energy production: 1) cellular respiration, where it allows the transfer of electrons to ubiquinone as complex II of the mitochondrial respiratory chain, and 2) the Krebs cycle, where it catalyzes the oxidation of succinate to fumarate (PMID: 33112834)
Numerous studies show that a complete inactivation of SDH caused by a first constitutional mutation associated with a second somatic mutation, leads to cancerous pathologies in young adults, including particularly aggressive forms of cancer such as paragangliomas (neuroendocrine tumors of the head and neck, thorax, abdomen and pelvis), pheochromocytomas (tumors of the adrenal medulla), renal cancers and gastrointestinal stromal tumors. The cellular and molecular mechanisms related to the genetic inactivation of SDH have been well described in neuroendocrine tumors, where it induces an oxidative stress, a pseudohypoxia phenotype, a metabolic, epigenetic and transcriptional remodeling, and alterations in tumor cell migration and invasion capacities, in connection with the accumulation of succinate, the substrate of SDH (PMID: 40285898).
The succinate dehydrogenase inhibitors (SDHi) are fungicides used to control the proliferation of pathogenic fungi in cereal, fruit and vegetable crops, with a mode of action based on blocking the activity of SDH. The analysis of literature data shows that the impact of SDHi on health remains largely unexplored to date, despite a growing number of studies reporting toxic effects in non-target organisms (PMID: 37778286). This is supported by our recent work highlighting 1) the high degree of conservation of the SDH catalytic site (i.e. the SDHi binding site) during the evolution and 2) the ability of SDHi to inhibit SDH in the mitochondria of non-target species, including humans (PMID: 31697708). These observations show that SDHi are not specific to fungal SDH and that their use may present a risk to human health, particularly in the context of chronic exposure through the diet. Moreover, the analysis of regulatory assessment reports shows that most SDHi induce tumors in animals without evidence of genotoxicity. Thus, for these substances, the mechanisms of carcinogenicity are, to date, not clearly established.
Our hypothesis is that, if SDHi fungicides are able to alter SDH activity in humans, the consequences of SDHi exposure on cellular and mitochondrial functions may resemble those observed in SDH-mutated tumors and SDH-deficient cells. We assume that the development of an AOP deciphering the different steps leading to cancer following a genetically-SDH inactivation could help to propose the exploration of relevant key events and adverse effects upon chronic exposure to SDHi fungicides.

Development strategy:
The development strategy for this AOP is based on the current knowledge on molecular and cellular events triggered by a genetic inactivation of SDH, and on the hypothesis that a chemical SDH inactivation may lead to similar events.
This AOP will be part of the development of an AON with AOP 534.

Regulatory relevance (Increase, Cancer):
Cancer is a critical endpoint in human health risk assessment. It is embedded in regulatory frameworks for human health protection in many countries (see OSHA 2023 for examples of US regulations and European Parliament 2022 for examples of regulations in Europe).

Overall assessment:
This AOP describes the molecular and cellular consequences of succinate dehydrogenase (SDH) inactivation, leading to adverse biological outcomes specifically cancer. It integrates evidence from genetic and chemical inhibition models, supporting the hypothesis that chemical inactivation of SDH can mimic the effects observed in genetic SDH deficiencies.
This AOP is broadly applicable across multiple taxa, as SDH is a highly conserved enzyme among eukaryotes. The key events have been observed in mammalian models (rodents, humans) as well as in some invertebrate systems, though most empirical evidence comes from vertebrate studies. The AOP is relevant to both sexes, as SDH-related dysfunctions have not shown sex-specific susceptibility.
Regarding life stage, available data suggest that embryonic and juvenile stages may be more vulnerable to SDH inactivation due to their higher metabolic demands and reliance on mitochondrial function. However, further studies are needed to delineate life-stage-dependent sensitivities.
The overall weight of evidence for this AOP is moderate to strong, with well-established mechanistic understanding of early molecular events but some uncertainties in later-stage key event relationships.
- Biological plausibility: Strong, as SDH inactivation is well-documented to disrupt mitochondrial metabolism, leading to accumulation of oncometabolites (e.g., succinate) and altered cellular signaling. SDH inactivation is clearly associated with the occurence of multiple cancers.
- Empirical support: Moderate to strong, particularly for the initial key events. In vitro and in vivo studies demonstrate consistency in key event progression, but quantitative understanding of dose-response relationships remains limited.
- Concordance and consistency: Strong, with observed reproducibility across multiple experimental models, despite moderate species-specific differences.
Regulatory Considerations
This AOP contributes to a broader Adverse Outcome Network (AON) alongside AOP 534, providing a mechanistic basis for regulatory applications such as:
- Priority setting: identifying chemicals that may interfere with SDH function as potential environmental and occupational hazards. This is the case for SDHi fungicides.
- Testing strategies: informing the development of in vitro assays targeting early key events to reduce reliance on animal models (SDH activity)
- Risk assessment: Supporting the integration of mitochondrial toxicity (mitotoxicity) into chemical risk assessment frameworks, particularly for compounds suspected of disrupting cellular metabolism.

Domain of applicability:
This AOP is applicable across multiple biological domains, considering its relevance to various taxa, sexes, life stages, and broader biological contexts. The key molecular and cellular events triggered by SDH inactivation are largely conserved across eukaryotes, making this AOP broadly applicable.
Sex Applicability
This AOP is considered applicable to both sexes, as no significant sex-specific differences have been reported in SDH inactivation studies. While hormonal and metabolic differences could theoretically modulate susceptibility in certain contexts, available data do not indicate a strong sex-dependent effect. Further research may be needed to assess potential sex-specific variations in sensitivity.
Life Stage Applicability
The consequences of SDH inactivation are relevant across multiple life stages, but susceptibility may vary.
- Early developmental stages (embryonic, juvenile): more vulnerable due to higher metabolic demands and reliance on mitochondrial function for growth and differentiation. Disruptions in energy metabolism during early development may lead to severe consequences, including impaired organogenesis.
- Adult stage: the impact of SDH inhibition is likely tissue-specific, with high-energy-demand organs (e.g., brain, heart, muscle) being particularly affected. While metabolic plasticity in adults may provide some resilience, chronic SDH inhibition can still lead to progressive dysfunction, particularly in tissues with limited regenerative capacity.
- Vulnerable stage: furthermore, the invalidation or inhibition of SDH in already vulnerable populations is likely to aggravate their pathophysiological condition. Furthermore, the invalidation or inhibition of SDH in already vulnerable populations is likely to aggravate their pathophysiological condition.
Taxonomic Applicability
SDH is an essential enzyme in the mitochondrial electron transport chain, highly conserved across eukaryotic species. Strong empirical evidence supporting this AOP comes from mammalian models (rodents, humans), where SDH inactivation has been linked to metabolic dysregulation and disease. Additionally, SDH impairment has been studied in invertebrate models (Drosophila melanogaster, Caenorhabditis elegans), demonstrating similar disruptions in mitochondrial function and cellular signaling (https://doi.org/10.1016/j.jmb.2009.02.028 ; PMID: 24954416). While fundamental mechanisms are preserved across species, variations in metabolic compensation and stress response pathways may influence the severity of downstream effects in different taxa.
Other Biological Contexts
- Cell and tissue specificity: the effects of SDH inactivation are particularly relevant in metabolically active tissues such as the nervous system, cardiac and skeletal muscles, and endocrine organs, where mitochondrial function is critical for normal physiological processes.
- Physiological and pathological conditions: this AOP is especially relevant in the context of mitochondrial diseases, neurodegenerative disorders, and cancer, where SDH dysfunction has been implicated. The findings may also have implications for toxicological assessments of environmental and pharmaceutical compounds targeting mitochondrial function.

Essentiality of the key events:
The essentiality of each Key Event (KE) was assessed based on experimental evidence demonstrating whether its manipulation (e.g., inhibition, knockdown, overexpression, or supplementation) prevents the occurrence of subsequent KEs and/or the final Adverse Outcome (AO).
In this AOP, the Molecular Initiating Event (MIE) is the inhibition of succinate dehydrogenase (SDH, KE 2118), which leads to succinate accumulation (KE2243), inhibition of DNA methyltransferase (DNMT) activity (KE 1619), and activation of epithelial–mesenchymal transition (EMT, KE 1457). Strong evidence supports the essentiality of SDH inhibition and EMT activation, while succinate accumulation and DNMT inhibition are also supported by experimental data, although the direct causal links have varying strength depending on the studies. Overall, the evidence suggests that preventing any of these KEs can significantly alter the progression toward the AO.
Key Event (KE) | Essentiality Level | Evidence Summary | References
KE 2118 - SDH inhibited | Strong | The SDH complex uses succinate as a substrate. Invalidation, genetic knockdown or inhibition of SDH leads to succinate accumulation. Restoration of SDH activity normalizes mitochondrial function and blocks epigenetic and phenotypic changes, leading to EMT. | PMID: 40359599; PMID: 33112834
KE 2243 - Succinate accumulation | Moderate | Exogenous succinate administration can induce epigenetic alterations and EMT markers in some in vitro models, but effects are partial and context-dependent. Direct suppression of succinate accumulation to block downstream KEs is less frequently reported. | REF
KE 1619 - Increase, DNA methyltransferase inhibition | Strong | Elevated succinate inhibits α-KG-dependent dioxygenases (including TET enzymes), resulting in altered DNA methylation patterns. DNMT inhibition or knockdown experimentally reproduces these patterns and related gene expression changes. Conversely, DNMT overexpression or α-KG supplementation can attenuate these epigenetic effects. | REF
KE 1457 - Epithelial Mesenchymal Transition (EMT) | Strong | Pharmacological or genetic inhibition of EMT-associated transcription factors (e.g., SNAI1, TWIST) blocks tumor progression and cell migration, even in the presence of upstream perturbations such as SDH inhibition or succinate accumulation. | REF

Weight of evidence:
KER1: SDH inhibited (KE 2118) → Succinate accumulation (KE 2243)
Strong. SDH catalyzes oxidation of succinate to fumarate in the TCA cycle; loss or inhibition of SDH predictably causes intracellular succinate build-up. This is well supported in SDH-deficient tumors and models (REF)
KER2: Succinate accumulation (KE 2243) → Increase, DNA methyltransferase (DNMT) inhibition (KE 1619)
Mixed. Robust evidence shows succinate competitively inhibits α-KG–dependent dioxygenases (e.g., TET DNA demethylases, Jumonji histone demethylases), leading to DNA hypermethylation in SDH-deficient tumors. However, this mechanism reflects TET inhibition, not DNMT inhibition. Direct evidence that succinate inhibits DNMT enzymes is limited and, mechanistically, DNMT inhibition would be expected to favor hypomethylation, opposite to what is seen in SDH-deficient contexts. Thus, the biological plausibility is strong for “succinate → inhibition of α-KG–dependent demethylases (e.g., TET) → hypermethylation,” but weak/inconsistent for “succinate → DNMT inhibition.”
KER3: Increase, DNMT inhibition (KE 1619) → Epithelial–Mesenchymal Transition (EMT, KE 1457)
Moderate/conditional. EMT programs are influenced by epigenetic remodeling (e.g., methylation at CDH1 and other epithelial genes). There is ample evidence that increased DNA methylation promotes EMT and invasion, and that epigenetic drugs can modulate EMT. But again, most mechanistic support involves hyper-methylation via TET inhibition or DNMT activity supporting EMT—whereas “DNMT inhibition” would usually counter hypermethylation. Therefore, the general epigenetic control → EMT is biologically plausible, but the directionality specified by KE 1619 (“DNMT inhibition”) is poorly aligned with the SDH/succinate epigenetic signature.
(Non-adjacent reinforcement): Independent lines link SDH loss/succinate accumulation to EMT-like phenotypes via pseudohypoxia (PHD/HIF), ROS, and epigenetic routes; exogenous succinate can enhance EMT-related functions in several models.

Known modulating factors:
Modulating Factor (MF) | Influence or Outcome | KER(s) involved
| |